dTDP-3-oxo-2,6-dideoxy-D-glucose (cpd18012) in ModelSEED biochemistry

formula C16H22N2O14P2, charge -2; SMILES Cc1cn([C@H]2C[C@H](O)[C@@H](COP(=O)([O-])OP(=O)([O-])O[C@@H]3CC(=O)[C@H](O)[C@@H](C)O3)O2)c(=O)[nH]c1=O; InChIKey CZNNQWMLAHSKRA-RRLVPJIRSA-L

Synonyms: dTDP-(2,6-dideoxy-alpha-D-erythro-hexopyranos-3-ulos-1-yl) ester

KEGG C18029

Formed in:
- dTDP-2,6-dideoxy-D-kanosamine => dTDP-3-oxo-2,6-dideoxy-D-glucose (rxn15869)
Consumed in:
- dTDP-3-oxo-2,6-dideoxy-D-glucose => 2 H+ + dTDP 1-ester with (6R)-5,6-dihydro-4-hydroxy-6-methyl-5-oxo-2H-pyran (rxn15868)